C1b-C4a:N1a+*-*+O4a:C1y-C1y
KEGG reaction class RC02401 (atom-type changes at the reaction centre, the different atoms and the matched atoms)

## Substrate-product pairs
- Kanamycin B / 6'-Oxokanamycin C
- Neamine / 6'-Dehydro-6'-oxoparomamine
- Kanamycin A / 6'-Oxokanamycin X
- Neomycin C / 6'''-Deamino-6'''-oxoneomycin C
- Antibiotic JI-20A / 6'-Oxogentamicin X2
- Paromomycin II / 6'''-Deamino-6'''-oxoparomomycin II
- 2'-Deamino-2'-hydroxyneamine / 2'-Deamino-2'-hydroxy-6'-dehydroparomamine

## Reactions
- Neamine + 2-Oxoglutarate <=> 6'-Dehydro-6'-oxoparomamine + L-Glutamate (R08897)
- Neomycin C + 2-Oxoglutarate <=> 6'''-Deamino-6'''-oxoneomycin C + L-Glutamate (R08903)
- 2'-Deamino-2'-hydroxyneamine + 2-Oxoglutarate <=> 2'-Deamino-2'-hydroxy-6'-dehydroparomamine + L-Glutamate (R10094)
- Kanamycin A + 2-Oxoglutarate <=> 6'-Oxokanamycin X + L-Glutamate (R11269)
- Kanamycin B + 2-Oxoglutarate <=> 6'-Oxokanamycin C + L-Glutamate (R11270)
- Paromomycin II + 2-Oxoglutarate <=> 6'''-Deamino-6'''-oxoparomomycin II + L-Glutamate (R11285)
- 6'-Oxogentamicin X2 + L-Glutamate <=> Antibiotic JI-20A + 2-Oxoglutarate (R11297)

## Pathways
- Neomycin, kanamycin and gentamicin biosynthesis (rn00524)
- Biosynthesis of secondary metabolites (rn01110)

## Orthologs
- neamine transaminase [EC:2.6.1.93] (K13553)
- neamine transaminase / neomycin C transaminase [EC:2.6.1.93 2.6.1.95] (K20567)
- neamine transaminase / 2'-deamino-2'-hydroxyneamine transaminase [EC:2.6.1.93 2.6.1.94] (K20568)
- paromomycin transaminase [EC:2.6.1.-] (K20585)
- JI-20A/JI-20Ba transaminase [EC:2.6.1.-] (K20596)
